MntR regulon
Enterococcus faecium DO, RegPrecise 3

Biological process: Manganese homeostasis
Effector: Manganese ion, (Mn2+)
Regulator family: DtxR
Regulator locus tag: EfaeDRAFT_2210
Regulog: MntR - Enterococcaceae
Regulator type: Transcription factor
Regulation mode: repressor
Size: 3 genes in 1 operons
Method: comparative genomics reconstruction; positions are relative to the first gene's start codon

Regulated operons:
- mntA-mntB-mntC. Site: AAAGTTAGGTAAACCTAAAAAG at -33 (score 5.9). Genes: mntA (EfaeDRAFT_2039): Manganese ABC transporter, ATP-binding protein; mntB (EfaeDRAFT_2038): Manganese ABC transporter, inner membrane permease protein; mntC (EfaeDRAFT_2037): Manganese ABC transporter, periplasmic-binding protein.
